Curated chemical-gene interactions, Comparative Toxicogenomics Database
Organism: organism not stated

The compound results in decreased activity of protein:
- UBA1 (PMID 30067223)

Compound: TAK-243 (MeSH C000622638)
